EC 1.1.1.351: phosphogluconate dehydrogenase [NAD(P)(+)-dependent, decarboxylating]

Reaction catalysed:
- 6-phospho-D-gluconate + NAD(+) = D-ribulose 5-phosphate + CO2 + NADH
- 6-phospho-D-gluconate + NADP(+) = D-ribulose 5-phosphate + CO2 + NADPH
Comments:
- The enzyme participates in the oxidative branch of the pentose phosphate pathway, whose main purpose is to produce reducing power and pentose for biosynthetic reactions.
- Unlike EC 1.1.1.44, it is not specific for NADP(+) and can accept both cofactors with similar efficiency. cf. EC 1.1.1.343.
Class: Oxidoreductases (EC 1.-.-.-) > Acting on the CH-OH group of donors (EC 1.1.-.-) > With NAD(+) or NADP(+) as acceptor (EC 1.1.1.-)
Rhea reactions: 6-phospho-D-gluconate + NADP(+) = D-ribulose 5-phosphate + CO2 + NADPH (RHEA:10116); 6-phospho-D-gluconate + NAD(+) = D-ribulose 5-phosphate + CO2 + NADH (RHEA:33023)
